Phosphatidylinositol signaling system in Rhodotorula toruloides (part 1 of 2)
Subsystem of rhto, a genome-scale metabolic model of Rhodotorula toruloides. It holds 211 reactions and 19 genes.

- 1D-myo-inositol 1-phosphate + H2O → myo-inositol + phosphate in the cytoplasm. myo-inositol 1-phosphatase (EC 3.1.3.25), encoded by RHTO_05640. Included by getModelFromHomology
- H+ + phosphatidate (1-16:0, 2-16:1) + CTP ⇌ diphosphate + CDP-diacylglycerol (1-16:0, 2-16:1) in the endoplasmic reticulum membrane. CDP-diacylglycerol synthase (1-16:0, 2-16:1), ER membrane (EC 2.7.7.41), encoded by RHTO_01718. Included by getModelFromHomology
- CDP-diacylglycerol (1-16:0, 2-16:1) + myo-inositol → H+ + CMP + 1-phosphatidyl-1D-myo-inositol (1-16:0, 2-16:1) in the endoplasmic reticulum membrane. PI synthase (1-16:0, 2-16:1), ER membrane (EC 2.7.8.11), encoded by RHTO_02741. Included by getModelFromHomology
- H+ + phosphatidate (1-16:1, 2-16:1) + CTP ⇌ diphosphate + CDP-diacylglycerol (1-16:1, 2-16:1) in the endoplasmic reticulum membrane. CDP-diacylglycerol synthase (1-16:1, 2-16:1), ER membrane (EC 2.7.7.41), encoded by RHTO_01718. Included by getModelFromHomology
- CDP-diacylglycerol (1-16:1, 2-16:1) + myo-inositol → H+ + CMP + 1-phosphatidyl-1D-myo-inositol (1-16:1, 2-16:1) in the endoplasmic reticulum membrane. PI synthase (1-16:1, 2-16:1), ER membrane (EC 2.7.8.11), encoded by RHTO_02741. Included by getModelFromHomology
- H+ + phosphatidate (1-18:0, 2-16:1) + CTP ⇌ diphosphate + CDP-diacylglycerol (1-18:0, 2-16:1) in the endoplasmic reticulum membrane. CDP-diacylglycerol synthase (1-18:0, 2-16:1), ER membrane (EC 2.7.7.41), encoded by RHTO_01718. Included by getModelFromHomology
- CDP-diacylglycerol (1-18:0, 2-16:1) + myo-inositol → H+ + CMP + 1-phosphatidyl-1D-myo-inositol (1-18:0, 2-16:1) in the endoplasmic reticulum membrane. PI synthase (1-18:0, 2-16:1), ER membrane (EC 2.7.8.11), encoded by RHTO_02741. Included by getModelFromHomology
- H+ + phosphatidate (1-18:1, 2-16:1) + CTP ⇌ diphosphate + CDP-diacylglycerol (1-18:1, 2-16:1) in the endoplasmic reticulum membrane. CDP-diacylglycerol synthase (1-18:1, 2-16:1), ER membrane (EC 2.7.7.41), encoded by RHTO_01718. Included by getModelFromHomology
- CDP-diacylglycerol (1-18:1, 2-16:1) + myo-inositol → H+ + CMP + 1-phosphatidyl-1D-myo-inositol (1-18:1, 2-16:1) in the endoplasmic reticulum membrane. PI synthase (1-18:1, 2-16:1), ER membrane (EC 2.7.8.11), encoded by RHTO_02741. Included by getModelFromHomology
- H+ + phosphatidate (1-16:0, 2-18:1) + CTP ⇌ diphosphate + CDP-diacylglycerol (1-16:0, 2-18:1) in the endoplasmic reticulum membrane. CDP-diacylglycerol synthase (1-16:0, 2-18:1), ER membrane (EC 2.7.7.41), encoded by RHTO_01718. Included by getModelFromHomology
- CDP-diacylglycerol (1-16:0, 2-18:1) + myo-inositol → H+ + CMP + 1-phosphatidyl-1D-myo-inositol (1-16:0, 2-18:1) in the endoplasmic reticulum membrane. PI synthase (1-16:0, 2-18:1), ER membrane (EC 2.7.8.11), encoded by RHTO_02741. Included by getModelFromHomology
- H+ + phosphatidate (1-16:1, 2-18:1) + CTP ⇌ diphosphate + CDP-diacylglycerol (1-16:1, 2-18:1) in the endoplasmic reticulum membrane. CDP-diacylglycerol synthase (1-16:1, 2-18:1), ER membrane (EC 2.7.7.41), encoded by RHTO_01718. Included by getModelFromHomology
- CDP-diacylglycerol (1-16:1, 2-18:1) + myo-inositol → H+ + CMP + 1-phosphatidyl-1D-myo-inositol (1-16:1, 2-18:1) in the endoplasmic reticulum membrane. PI synthase (1-16:1, 2-18:1), ER membrane (EC 2.7.8.11), encoded by RHTO_02741. Included by getModelFromHomology
- H+ + phosphatidate (1-18:0, 2-18:1) + CTP ⇌ diphosphate + CDP-diacylglycerol (1-18:0, 2-18:1) in the endoplasmic reticulum membrane. CDP-diacylglycerol synthase (1-18:0, 2-18:1), ER membrane (EC 2.7.7.41), encoded by RHTO_01718. Included by getModelFromHomology
- CDP-diacylglycerol (1-18:0, 2-18:1) + myo-inositol → H+ + CMP + 1-phosphatidyl-1D-myo-inositol (1-18:0, 2-18:1) in the endoplasmic reticulum membrane. PI synthase (1-18:0, 2-18:1), ER membrane (EC 2.7.8.11), encoded by RHTO_02741. Included by getModelFromHomology
- H+ + phosphatidate (1-18:1, 2-18:1) + CTP ⇌ diphosphate + CDP-diacylglycerol (1-18:1, 2-18:1) in the endoplasmic reticulum membrane. CDP-diacylglycerol synthase (1-18:1, 2-18:1), ER membrane (EC 2.7.7.41), encoded by RHTO_01718. Included by getModelFromHomology
- CDP-diacylglycerol (1-18:1, 2-18:1) + myo-inositol → H+ + CMP + 1-phosphatidyl-1D-myo-inositol (1-18:1, 2-18:1) in the endoplasmic reticulum membrane. PI synthase (1-18:1, 2-18:1), ER membrane (EC 2.7.8.11), encoded by RHTO_02741. Included by getModelFromHomology
- phosphatidate (1-16:0, 2-16:1) + CTP + H+ ⇌ diphosphate + CDP-diacylglycerol (1-16:0, 2-16:1) in the mitochondrial membrane. CDP-diacylglycerol synthase (1-16:0, 2-16:1), mitochondrial membrane (EC 2.7.7.41), encoded by RHTO_01718. Included by getModelFromHomology
- CTP + H+ + phosphatidate (1-16:1, 2-16:1) ⇌ diphosphate + CDP-diacylglycerol (1-16:1, 2-16:1) in the mitochondrial membrane. CDP-diacylglycerol synthase (1-16:1, 2-16:1), mitochondrial membrane (EC 2.7.7.41), encoded by RHTO_01718. Included by getModelFromHomology
- CTP + H+ + phosphatidate (1-18:0, 2-16:1) ⇌ diphosphate + CDP-diacylglycerol (1-18:0, 2-16:1) in the mitochondrial membrane. CDP-diacylglycerol synthase (1-18:0, 2-16:1), mitochondrial membrane (EC 2.7.7.41), encoded by RHTO_01718. Included by getModelFromHomology
- CTP + H+ + phosphatidate (1-18:1, 2-16:1) ⇌ diphosphate + CDP-diacylglycerol (1-18:1, 2-16:1) in the mitochondrial membrane. CDP-diacylglycerol synthase (1-18:1, 2-16:1), mitochondrial membrane (EC 2.7.7.41), encoded by RHTO_01718. Included by getModelFromHomology
- CTP + H+ + phosphatidate (1-16:0, 2-18:1) ⇌ diphosphate + CDP-diacylglycerol (1-16:0, 2-18:1) in the mitochondrial membrane. CDP-diacylglycerol synthase (1-16:0, 2-18:1), mitochondrial membrane (EC 2.7.7.41), encoded by RHTO_01718. Included by getModelFromHomology
- CTP + H+ + phosphatidate (1-16:1, 2-18:1) ⇌ diphosphate + CDP-diacylglycerol (1-16:1, 2-18:1) in the mitochondrial membrane. CDP-diacylglycerol synthase (1-16:1, 2-18:1), mitochondrial membrane (EC 2.7.7.41), encoded by RHTO_01718. Included by getModelFromHomology
- 1-phosphatidyl-1D-myo-inositol (1-16:0, 2-16:1) + ATP → H+ + ADP + 1-phosphatidyl-1D-myo-inositol 4-phosphate (1-16:0, 2-16:1) in the vacuolar membrane. phosphatidylinositol 4-kinase (1-16:0, 2-16:1), vacuolar membrane (EC 2.7.1.67), encoded by RHTO_02338. Included by getModelFromHomology
- ATP + 1-phosphatidyl-1D-myo-inositol (1-16:1, 2-16:1) → H+ + ADP + 1-phosphatidyl-1D-myo-inositol 4-phosphate (1-16:1, 2-16:1) in the vacuolar membrane. phosphatidylinositol 4-kinase (1-16:1, 2-16:1), vacuolar membrane (EC 2.7.1.67), encoded by RHTO_02338. Included by getModelFromHomology
- ATP + 1-phosphatidyl-1D-myo-inositol (1-18:0, 2-16:1) → H+ + ADP + 1-phosphatidyl-1D-myo-inositol 4-phosphate (1-18:0, 2-16:1) in the vacuolar membrane. phosphatidylinositol 4-kinase (1-18:0, 2-16:1), vacuolar membrane (EC 2.7.1.67), encoded by RHTO_02338. Included by getModelFromHomology
- ATP + 1-phosphatidyl-1D-myo-inositol (1-18:1, 2-16:1) → H+ + ADP + 1-phosphatidyl-1D-myo-inositol 4-phosphate (1-18:1, 2-16:1) in the vacuolar membrane. phosphatidylinositol 4-kinase (1-18:1, 2-16:1), vacuolar membrane (EC 2.7.1.67), encoded by RHTO_02338. Included by getModelFromHomology
- ATP + 1-phosphatidyl-1D-myo-inositol (1-16:0, 2-18:1) → H+ + ADP + 1-phosphatidyl-1D-myo-inositol 4-phosphate (1-16:0, 2-18:1) in the vacuolar membrane. phosphatidylinositol 4-kinase (1-16:0, 2-18:1), vacuolar membrane (EC 2.7.1.67), encoded by RHTO_02338. Included by getModelFromHomology
- ATP + 1-phosphatidyl-1D-myo-inositol (1-16:1, 2-18:1) → H+ + ADP + 1-phosphatidyl-1D-myo-inositol 4-phosphate (1-16:1, 2-18:1) in the vacuolar membrane. phosphatidylinositol 4-kinase (1-16:1, 2-18:1), vacuolar membrane (EC 2.7.1.67), encoded by RHTO_02338. Included by getModelFromHomology
- ATP + 1-phosphatidyl-1D-myo-inositol (1-18:0, 2-18:1) → H+ + ADP + 1-phosphatidyl-1D-myo-inositol 4-phosphate (1-18:0, 2-18:1) in the vacuolar membrane. phosphatidylinositol 4-kinase (1-18:0, 2-18:1), vacuolar membrane (EC 2.7.1.67), encoded by RHTO_02338. Included by getModelFromHomology
- ATP + 1-phosphatidyl-1D-myo-inositol (1-18:1, 2-18:1) → H+ + ADP + 1-phosphatidyl-1D-myo-inositol 4-phosphate (1-18:1, 2-18:1) in the vacuolar membrane. phosphatidylinositol 4-kinase (1-18:1, 2-18:1), vacuolar membrane (EC 2.7.1.67), encoded by RHTO_02338. Included by getModelFromHomology
- ATP + 1-phosphatidyl-1D-myo-inositol (1-16:0, 2-16:1) → ADP + H+ + 1-phosphatidyl-1D-myo-inositol 4-phosphate (1-16:0, 2-16:1) in the nucleus. phosphatidylinositol 4-kinase (1-16:0, 2-16:1), nucleus (EC 2.7.1.67), encoded by RHTO_02780 or RHTO_03971. Included by getModelFromHomology
- ATP + 1-phosphatidyl-1D-myo-inositol 4-phosphate (1-16:0, 2-16:1) → ADP + H+ + 1-phosphatidyl-1D-myo-inositol 4,5-bisphosphate (1-16:0, 2-16:1) in the nucleus. PI 4-P 5-kinase (1-16:0, 2-16:1), nucleus (EC 2.7.1.68), encoded by RHTO_00646. Included by getModelFromHomology
- H2O + 1-phosphatidyl-1D-myo-inositol 4,5-bisphosphate (1-16:0, 2-16:1) → 1D-myo-inositol 1,4,5-trisphosphate + H+ + diglyceride (1-16:0, 2-16:1) in the nucleus. PI 4,5-P2 phospholipase C (1-16:0, 2-16:1), nucleus (EC 3.1.4.11), encoded by RHTO_03876. Included by getModelFromHomology
- 1D-myo-inositol 1,4,5-trisphosphate + ATP + H+ → 1D-myo-inositol 1,4,5,6-tetrakisphosphate + ADP in the nucleus. inositol-1,4,5-triphosphate 6-kinase, nucleus (EC 2.7.1.151), encoded by RHTO_06284. Included by getModelFromHomology
- 1D-myo-inositol 1,4,5,6-tetrakisphosphate + ATP + H+ → ADP + myo-inositol 1,3,4,5,6-pentakisphosphate in the nucleus. inositol-1,4,5,6- tetrakisphosphate 3-kinase, nucleus (EC 2.7.1.151), encoded by RHTO_06284. Included by getModelFromHomology
- 1D-myo-inositol 1,4,5-trisphosphate + ATP + H+ → 1D-myo-inositol 1,3,4,5-tetrakisphosphate + ADP in the nucleus. inositol-1,4,5-trisphosphate 3-kinase, nucleus (EC 2.7.1.151), encoded by RHTO_06284. Included by getModelFromHomology
- 1D-myo-inositol 1,3,4,5-tetrakisphosphate + ATP + H+ → ADP + myo-inositol 1,3,4,5,6-pentakisphosphate in the nucleus. inositol-1,3,4,5-triphosphate 6-kinase, nucleus (EC 2.7.1.151), encoded by RHTO_06284. Included by getModelFromHomology
- ATP + 1-phosphatidyl-1D-myo-inositol (1-16:1, 2-16:1) → ADP + H+ + 1-phosphatidyl-1D-myo-inositol 4-phosphate (1-16:1, 2-16:1) in the nucleus. phosphatidylinositol 4-kinase (1-16:1, 2-16:1), nucleus (EC 2.7.1.67), encoded by RHTO_02780 or RHTO_03971. Included by getModelFromHomology
- ATP + 1-phosphatidyl-1D-myo-inositol 4-phosphate (1-16:1, 2-16:1) → ADP + H+ + 1-phosphatidyl-1D-myo-inositol 4,5-bisphosphate (1-16:1, 2-16:1) in the nucleus. PI 4-P 5-kinase (1-16:1, 2-16:1), nucleus (EC 2.7.1.68), encoded by RHTO_00646. Included by getModelFromHomology
- H2O + 1-phosphatidyl-1D-myo-inositol 4,5-bisphosphate (1-16:1, 2-16:1) → 1D-myo-inositol 1,4,5-trisphosphate + H+ + diglyceride (1-16:1, 2-16:1) in the nucleus. PI 4,5-P2 phospholipase C (1-16:1, 2-16:1), nucleus (EC 3.1.4.11), encoded by RHTO_03876. Included by getModelFromHomology
- ATP + 1-phosphatidyl-1D-myo-inositol (1-18:0, 2-16:1) → ADP + H+ + 1-phosphatidyl-1D-myo-inositol 4-phosphate (1-18:0, 2-16:1) in the nucleus. phosphatidylinositol 4-kinase (1-18:0, 2-16:1), nucleus (EC 2.7.1.67), encoded by RHTO_02780 or RHTO_03971. Included by getModelFromHomology
- ATP + 1-phosphatidyl-1D-myo-inositol 4-phosphate (1-18:0, 2-16:1) → ADP + H+ + 1-phosphatidyl-1D-myo-inositol 4,5-bisphosphate (1-18:0, 2-16:1) in the nucleus. PI 4-P 5-kinase (1-18:0, 2-16:1), nucleus (EC 2.7.1.68), encoded by RHTO_00646. Included by getModelFromHomology
- H2O + 1-phosphatidyl-1D-myo-inositol 4,5-bisphosphate (1-18:0, 2-16:1) → 1D-myo-inositol 1,4,5-trisphosphate + H+ + diglyceride (1-18:0, 2-16:1) in the nucleus. PI 4,5-P2 phospholipase C (1-18:0, 2-16:1), nucleus (EC 3.1.4.11), encoded by RHTO_03876. Included by getModelFromHomology
- ATP + 1-phosphatidyl-1D-myo-inositol (1-18:1, 2-16:1) → ADP + H+ + 1-phosphatidyl-1D-myo-inositol 4-phosphate (1-18:1, 2-16:1) in the nucleus. phosphatidylinositol 4-kinase (1-18:1, 2-16:1), nucleus (EC 2.7.1.67), encoded by RHTO_02780 or RHTO_03971. Included by getModelFromHomology
- ATP + 1-phosphatidyl-1D-myo-inositol 4-phosphate (1-18:1, 2-16:1) → ADP + H+ + 1-phosphatidyl-1D-myo-inositol 4,5-bisphosphate (1-18:1, 2-16:1) in the nucleus. PI 4-P 5-kinase (1-18:1, 2-16:1), nucleus (EC 2.7.1.68), encoded by RHTO_00646. Included by getModelFromHomology
- H2O + 1-phosphatidyl-1D-myo-inositol 4,5-bisphosphate (1-18:1, 2-16:1) → 1D-myo-inositol 1,4,5-trisphosphate + H+ + diglyceride (1-18:1, 2-16:1) in the nucleus. PI 4,5-P2 phospholipase C (1-18:1, 2-16:1), nucleus (EC 3.1.4.11), encoded by RHTO_03876. Included by getModelFromHomology
- ATP + 1-phosphatidyl-1D-myo-inositol (1-16:0, 2-18:1) → ADP + H+ + 1-phosphatidyl-1D-myo-inositol 4-phosphate (1-16:0, 2-18:1) in the nucleus. phosphatidylinositol 4-kinase (1-16:0, 2-18:1), nucleus (EC 2.7.1.67), encoded by RHTO_02780 or RHTO_03971. Included by getModelFromHomology
- ATP + 1-phosphatidyl-1D-myo-inositol 4-phosphate (1-16:0, 2-18:1) → ADP + H+ + 1-phosphatidyl-1D-myo-inositol 4,5-bisphosphate (1-16:0, 2-18:1) in the nucleus. PI 4-P 5-kinase (1-16:0, 2-18:1), nucleus (EC 2.7.1.68), encoded by RHTO_00646. Included by getModelFromHomology
- H2O + 1-phosphatidyl-1D-myo-inositol 4,5-bisphosphate (1-16:0, 2-18:1) → 1D-myo-inositol 1,4,5-trisphosphate + H+ + diglyceride (1-16:0, 2-18:1) in the nucleus. PI 4,5-P2 phospholipase C (1-16:0, 2-18:1), nucleus (EC 3.1.4.11), encoded by RHTO_03876. Included by getModelFromHomology
- ATP + 1-phosphatidyl-1D-myo-inositol (1-16:1, 2-18:1) → ADP + H+ + 1-phosphatidyl-1D-myo-inositol 4-phosphate (1-16:1, 2-18:1) in the nucleus. phosphatidylinositol 4-kinase (1-16:1, 2-18:1), nucleus (EC 2.7.1.67), encoded by RHTO_02780 or RHTO_03971. Included by getModelFromHomology
- ATP + 1-phosphatidyl-1D-myo-inositol 4-phosphate (1-16:1, 2-18:1) → ADP + H+ + 1-phosphatidyl-1D-myo-inositol 4,5-bisphosphate (1-16:1, 2-18:1) in the nucleus. PI 4-P 5-kinase (1-16:1, 2-18:1), nucleus (EC 2.7.1.68), encoded by RHTO_00646. Included by getModelFromHomology
- H2O + 1-phosphatidyl-1D-myo-inositol 4,5-bisphosphate (1-16:1, 2-18:1) → 1D-myo-inositol 1,4,5-trisphosphate + H+ + diglyceride (1-16:1, 2-18:1) in the nucleus. PI 4,5-P2 phospholipase C (1-16:1, 2-18:1), nucleus (EC 3.1.4.11), encoded by RHTO_03876. Included by getModelFromHomology
- ATP + 1-phosphatidyl-1D-myo-inositol (1-18:0, 2-18:1) → ADP + H+ + 1-phosphatidyl-1D-myo-inositol 4-phosphate (1-18:0, 2-18:1) in the nucleus. phosphatidylinositol 4-kinase (1-18:0, 2-18:1), nucleus (EC 2.7.1.67), encoded by RHTO_02780 or RHTO_03971. Included by getModelFromHomology
- ATP + 1-phosphatidyl-1D-myo-inositol 4-phosphate (1-18:0, 2-18:1) → ADP + H+ + 1-phosphatidyl-1D-myo-inositol 4,5-bisphosphate (1-18:0, 2-18:1) in the nucleus. PI 4-P 5-kinase (1-18:0, 2-18:1), nucleus (EC 2.7.1.68), encoded by RHTO_00646. Included by getModelFromHomology
- H2O + 1-phosphatidyl-1D-myo-inositol 4,5-bisphosphate (1-18:0, 2-18:1) → 1D-myo-inositol 1,4,5-trisphosphate + H+ + diglyceride (1-18:0, 2-18:1) in the nucleus. PI 4,5-P2 phospholipase C (1-18:0, 2-18:1), nucleus (EC 3.1.4.11), encoded by RHTO_03876. Included by getModelFromHomology
- ATP + 1-phosphatidyl-1D-myo-inositol (1-18:1, 2-18:1) → ADP + H+ + 1-phosphatidyl-1D-myo-inositol 4-phosphate (1-18:1, 2-18:1) in the nucleus. phosphatidylinositol 4-kinase (1-18:1, 2-18:1), nucleus (EC 2.7.1.67), encoded by RHTO_02780 or RHTO_03971. Included by getModelFromHomology
- ATP + 1-phosphatidyl-1D-myo-inositol 4-phosphate (1-18:1, 2-18:1) → ADP + H+ + 1-phosphatidyl-1D-myo-inositol 4,5-bisphosphate (1-18:1, 2-18:1) in the nucleus. PI 4-P 5-kinase (1-18:1, 2-18:1), nucleus (EC 2.7.1.68), encoded by RHTO_00646. Included by getModelFromHomology
- H2O + 1-phosphatidyl-1D-myo-inositol 4,5-bisphosphate (1-18:1, 2-18:1) → 1D-myo-inositol 1,4,5-trisphosphate + H+ + diglyceride (1-18:1, 2-18:1) in the nucleus. PI 4,5-P2 phospholipase C (1-18:1, 2-18:1), nucleus (EC 3.1.4.11), encoded by RHTO_03876. Included by getModelFromHomology
- 1-phosphatidyl-1D-myo-inositol (1-16:0, 2-16:1) + ATP → H+ + ADP + 1-phosphatidyl-1D-myo-inositol 3-phosphate (1-16:0, 2-16:1) in the vacuolar membrane. phosphatidylinositol 3-kinase (1-16:0, 2-16:1), vacuolar membrane (EC 2.7.1.137, 2.7.11.1), encoded by RHTO_00351 and RHTO_02082. Included by getModelFromHomology
- ATP + 1-phosphatidyl-1D-myo-inositol 3-phosphate (1-16:0, 2-16:1) → H+ + ADP + 1-phosphatidyl-1D-myo-inositol 3,5-bisphosphate (1-16:0, 2-16:1) in the vacuolar membrane. PI 3-P 5-kinase (1-16:0, 2-16:1), vacuolar membrane (EC 2.7.1.150), encoded by RHTO_03528. Included by getModelFromHomology
- ATP + 1-phosphatidyl-1D-myo-inositol (1-16:1, 2-16:1) → H+ + ADP + 1-phosphatidyl-1D-myo-inositol 3-phosphate (1-16:1, 2-16:1) in the vacuolar membrane. phosphatidylinositol 3-kinase (1-16:1, 2-16:1), vacuolar membrane (EC 2.7.1.137, 2.7.11.1), encoded by RHTO_00351 and RHTO_02082. Included by getModelFromHomology
- ATP + 1-phosphatidyl-1D-myo-inositol 3-phosphate (1-16:1, 2-16:1) → H+ + ADP + 1-phosphatidyl-1D-myo-inositol 3,5-bisphosphate (1-16:1, 2-16:1) in the vacuolar membrane. PI 3-P 5-kinase (1-16:1, 2-16:1), vacuolar membrane (EC 2.7.1.150), encoded by RHTO_03528. Included by getModelFromHomology
- ATP + 1-phosphatidyl-1D-myo-inositol (1-18:0, 2-16:1) → H+ + ADP + 1-phosphatidyl-1D-myo-inositol 3-phosphate (1-18:0, 2-16:1) in the vacuolar membrane. phosphatidylinositol 3-kinase (1-18:0, 2-16:1), vacuolar membrane (EC 2.7.1.137, 2.7.11.1), encoded by RHTO_00351 and RHTO_02082. Included by getModelFromHomology
- ATP + 1-phosphatidyl-1D-myo-inositol 3-phosphate (1-18:0, 2-16:1) → H+ + ADP + 1-phosphatidyl-1D-myo-inositol 3,5-bisphosphate (1-18:0, 2-16:1) in the vacuolar membrane. PI 3-P 5-kinase (1-18:0, 2-16:1), vacuolar membrane (EC 2.7.1.150), encoded by RHTO_03528. Included by getModelFromHomology
- ATP + 1-phosphatidyl-1D-myo-inositol (1-18:1, 2-16:1) → H+ + ADP + 1-phosphatidyl-1D-myo-inositol 3-phosphate (1-18:1, 2-16:1) in the vacuolar membrane. phosphatidylinositol 3-kinase (1-18:1, 2-16:1), vacuolar membrane (EC 2.7.1.137, 2.7.11.1), encoded by RHTO_00351 and RHTO_02082. Included by getModelFromHomology
- ATP + 1-phosphatidyl-1D-myo-inositol 3-phosphate (1-18:1, 2-16:1) → H+ + ADP + 1-phosphatidyl-1D-myo-inositol 3,5-bisphosphate (1-18:1, 2-16:1) in the vacuolar membrane. PI 3-P 5-kinase (1-18:1, 2-16:1), vacuolar membrane (EC 2.7.1.150), encoded by RHTO_03528. Included by getModelFromHomology
- ATP + 1-phosphatidyl-1D-myo-inositol (1-16:0, 2-18:1) → H+ + ADP + 1-phosphatidyl-1D-myo-inositol 3-phosphate (1-16:0, 2-18:1) in the vacuolar membrane. phosphatidylinositol 3-kinase (1-16:0, 2-18:1), vacuolar membrane (EC 2.7.1.137, 2.7.11.1), encoded by RHTO_00351 and RHTO_02082. Included by getModelFromHomology
- ATP + 1-phosphatidyl-1D-myo-inositol 3-phosphate (1-16:0, 2-18:1) → H+ + ADP + 1-phosphatidyl-1D-myo-inositol 3,5-bisphosphate (1-16:0, 2-18:1) in the vacuolar membrane. PI 3-P 5-kinase (1-16:0, 2-18:1), vacuolar membrane (EC 2.7.1.150), encoded by RHTO_03528. Included by getModelFromHomology
- ATP + 1-phosphatidyl-1D-myo-inositol (1-16:1, 2-18:1) → H+ + ADP + 1-phosphatidyl-1D-myo-inositol 3-phosphate (1-16:1, 2-18:1) in the vacuolar membrane. phosphatidylinositol 3-kinase (1-16:1, 2-18:1), vacuolar membrane (EC 2.7.1.137, 2.7.11.1), encoded by RHTO_00351 and RHTO_02082. Included by getModelFromHomology
- ATP + 1-phosphatidyl-1D-myo-inositol 3-phosphate (1-16:1, 2-18:1) → H+ + ADP + 1-phosphatidyl-1D-myo-inositol 3,5-bisphosphate (1-16:1, 2-18:1) in the vacuolar membrane. PI 3-P 5-kinase (1-16:1, 2-18:1), vacuolar membrane (EC 2.7.1.150), encoded by RHTO_03528. Included by getModelFromHomology
- ATP + 1-phosphatidyl-1D-myo-inositol (1-18:0, 2-18:1) → H+ + ADP + 1-phosphatidyl-1D-myo-inositol 3-phosphate (1-18:0, 2-18:1) in the vacuolar membrane. phosphatidylinositol 3-kinase (1-18:0, 2-18:1), vacuolar membrane (EC 2.7.1.137, 2.7.11.1), encoded by RHTO_00351 and RHTO_02082. Included by getModelFromHomology
- ATP + 1-phosphatidyl-1D-myo-inositol 3-phosphate (1-18:0, 2-18:1) → H+ + ADP + 1-phosphatidyl-1D-myo-inositol 3,5-bisphosphate (1-18:0, 2-18:1) in the vacuolar membrane. PI 3-P 5-kinase (1-18:0, 2-18:1), vacuolar membrane (EC 2.7.1.150), encoded by RHTO_03528. Included by getModelFromHomology
- ATP + 1-phosphatidyl-1D-myo-inositol (1-18:1, 2-18:1) → H+ + ADP + 1-phosphatidyl-1D-myo-inositol 3-phosphate (1-18:1, 2-18:1) in the vacuolar membrane. phosphatidylinositol 3-kinase (1-18:1, 2-18:1), vacuolar membrane (EC 2.7.1.137, 2.7.11.1), encoded by RHTO_00351 and RHTO_02082. Included by getModelFromHomology
- ATP + 1-phosphatidyl-1D-myo-inositol 3-phosphate (1-18:1, 2-18:1) → H+ + ADP + 1-phosphatidyl-1D-myo-inositol 3,5-bisphosphate (1-18:1, 2-18:1) in the vacuolar membrane. PI 3-P 5-kinase (1-18:1, 2-18:1), vacuolar membrane (EC 2.7.1.150), encoded by RHTO_03528. Included by getModelFromHomology
- H2O + 1-phosphatidyl-1D-myo-inositol 4,5-bisphosphate (1-16:0, 2-16:1) → H+ + diglyceride (1-16:0, 2-16:1) + 1D-myo-inositol 1,4,5-trisphosphate in the cytoplasm. PI 4,5-P2 phospholipase C (1-16:0, 2-16:1), cytoplasm (EC 3.1.4.11), encoded by RHTO_03876. Included by getModelFromHomology
- H2O + 1-phosphatidyl-1D-myo-inositol 4,5-bisphosphate (1-16:1, 2-16:1) → H+ + 1D-myo-inositol 1,4,5-trisphosphate + diglyceride (1-16:1, 2-16:1) in the cytoplasm. PI 4,5-P2 phospholipase C (1-16:1, 2-16:1), cytoplasm (EC 3.1.4.11), encoded by RHTO_03876. Included by getModelFromHomology
- H2O + 1-phosphatidyl-1D-myo-inositol 4,5-bisphosphate (1-18:0, 2-16:1) → H+ + 1D-myo-inositol 1,4,5-trisphosphate + diglyceride (1-18:0, 2-16:1) in the cytoplasm. PI 4,5-P2 phospholipase C (1-18:0, 2-16:1), cytoplasm (EC 3.1.4.11), encoded by RHTO_03876. Included by getModelFromHomology
- H2O + 1-phosphatidyl-1D-myo-inositol 4,5-bisphosphate (1-18:1, 2-16:1) → H+ + 1D-myo-inositol 1,4,5-trisphosphate + diglyceride (1-18:1, 2-16:1) in the cytoplasm. PI 4,5-P2 phospholipase C (1-18:1, 2-16:1), cytoplasm (EC 3.1.4.11), encoded by RHTO_03876. Included by getModelFromHomology
- H2O + 1-phosphatidyl-1D-myo-inositol 4,5-bisphosphate (1-16:0, 2-18:1) → H+ + 1D-myo-inositol 1,4,5-trisphosphate + diglyceride (1-16:0, 2-18:1) in the cytoplasm. PI 4,5-P2 phospholipase C (1-16:0, 2-18:1), cytoplasm (EC 3.1.4.11), encoded by RHTO_03876. Included by getModelFromHomology
- H2O + 1-phosphatidyl-1D-myo-inositol 4,5-bisphosphate (1-16:1, 2-18:1) → H+ + 1D-myo-inositol 1,4,5-trisphosphate + diglyceride (1-16:1, 2-18:1) in the cytoplasm. PI 4,5-P2 phospholipase C (1-16:1, 2-18:1), cytoplasm (EC 3.1.4.11), encoded by RHTO_03876. Included by getModelFromHomology
- H2O + 1-phosphatidyl-1D-myo-inositol 4,5-bisphosphate (1-18:0, 2-18:1) → H+ + 1D-myo-inositol 1,4,5-trisphosphate + diglyceride (1-18:0, 2-18:1) in the cytoplasm. PI 4,5-P2 phospholipase C (1-18:0, 2-18:1), cytoplasm (EC 3.1.4.11), encoded by RHTO_03876. Included by getModelFromHomology
- H2O + 1-phosphatidyl-1D-myo-inositol 4,5-bisphosphate (1-18:1, 2-18:1) → H+ + 1D-myo-inositol 1,4,5-trisphosphate + diglyceride (1-18:1, 2-18:1) in the cytoplasm. PI 4,5-P2 phospholipase C (1-18:1, 2-18:1), cytoplasm (EC 3.1.4.11), encoded by RHTO_03876. Included by getModelFromHomology
- H2O + 1-phosphatidyl-1D-myo-inositol 3-phosphate (1-16:0, 2-16:1) → phosphate + 1-phosphatidyl-1D-myo-inositol (1-16:0, 2-16:1) in the endoplasmic reticulum membrane. PI 3-P phosphatase (1-16:0, 2-16:1), ER membrane (EC 3.1.3.-), encoded by RHTO_03093 or RHTO_06596. Included by getModelFromHomology
- H2O + 1-phosphatidyl-1D-myo-inositol 3-phosphate (1-16:1, 2-16:1) → phosphate + 1-phosphatidyl-1D-myo-inositol (1-16:1, 2-16:1) in the endoplasmic reticulum membrane. PI 3-P phosphatase (1-16:1, 2-16:1), ER membrane (EC 3.1.3.-), encoded by RHTO_03093 or RHTO_06596. Included by getModelFromHomology
- H2O + 1-phosphatidyl-1D-myo-inositol 3-phosphate (1-18:0, 2-16:1) → phosphate + 1-phosphatidyl-1D-myo-inositol (1-18:0, 2-16:1) in the endoplasmic reticulum membrane. PI 3-P phosphatase (1-18:0, 2-16:1), ER membrane (EC 3.1.3.-), encoded by RHTO_03093 or RHTO_06596. Included by getModelFromHomology
- H2O + 1-phosphatidyl-1D-myo-inositol 3-phosphate (1-18:1, 2-16:1) → phosphate + 1-phosphatidyl-1D-myo-inositol (1-18:1, 2-16:1) in the endoplasmic reticulum membrane. PI 3-P phosphatase (1-18:1, 2-16:1), ER membrane (EC 3.1.3.-), encoded by RHTO_03093 or RHTO_06596. Included by getModelFromHomology
- H2O + 1-phosphatidyl-1D-myo-inositol 3-phosphate (1-16:0, 2-18:1) → phosphate + 1-phosphatidyl-1D-myo-inositol (1-16:0, 2-18:1) in the endoplasmic reticulum membrane. PI 3-P phosphatase (1-16:0, 2-18:1), ER membrane (EC 3.1.3.-), encoded by RHTO_03093 or RHTO_06596. Included by getModelFromHomology
- H2O + 1-phosphatidyl-1D-myo-inositol 3-phosphate (1-16:1, 2-18:1) → phosphate + 1-phosphatidyl-1D-myo-inositol (1-16:1, 2-18:1) in the endoplasmic reticulum membrane. PI 3-P phosphatase (1-16:1, 2-18:1), ER membrane (EC 3.1.3.-), encoded by RHTO_03093 or RHTO_06596. Included by getModelFromHomology
- H2O + 1-phosphatidyl-1D-myo-inositol 3-phosphate (1-18:0, 2-18:1) → phosphate + 1-phosphatidyl-1D-myo-inositol (1-18:0, 2-18:1) in the endoplasmic reticulum membrane. PI 3-P phosphatase (1-18:0, 2-18:1), ER membrane (EC 3.1.3.-), encoded by RHTO_03093 or RHTO_06596. Included by getModelFromHomology
- H2O + 1-phosphatidyl-1D-myo-inositol 3-phosphate (1-18:1, 2-18:1) → phosphate + 1-phosphatidyl-1D-myo-inositol (1-18:1, 2-18:1) in the endoplasmic reticulum membrane. PI 3-P phosphatase (1-18:1, 2-18:1), ER membrane (EC 3.1.3.-), encoded by RHTO_03093 or RHTO_06596. Included by getModelFromHomology
- H2O + 1-phosphatidyl-1D-myo-inositol 3-phosphate (1-16:0, 2-16:1) → phosphate + 1-phosphatidyl-1D-myo-inositol (1-16:0, 2-16:1) in the Golgi membrane. PI 3-P phosphatase (1-16:0, 2-16:1), Golgi membrane (EC 3.1.3.-), encoded by RHTO_03093 or RHTO_06596. Included by getModelFromHomology
- 1-phosphatidyl-1D-myo-inositol (1-16:0, 2-16:1) + ATP → H+ + ADP + 1-phosphatidyl-1D-myo-inositol 4-phosphate (1-16:0, 2-16:1) in the Golgi membrane. phosphatidylinositol 4-kinase (1-16:0, 2-16:1), Golgi membrane (EC 2.7.1.67), encoded by (RHTO_04987 and RHTO_02780) or RHTO_03971. Included by getModelFromHomology
- H2O + 1-phosphatidyl-1D-myo-inositol 4-phosphate (1-16:0, 2-16:1) → phosphate + 1-phosphatidyl-1D-myo-inositol (1-16:0, 2-16:1) in the Golgi membrane. PI 4-P phosphatase (1-16:0, 2-16:1), Golgi membrane (EC 3.1.3.-), encoded by RHTO_03093 or RHTO_06596. Included by getModelFromHomology
- H2O + 1-phosphatidyl-1D-myo-inositol 3-phosphate (1-16:1, 2-16:1) → phosphate + 1-phosphatidyl-1D-myo-inositol (1-16:1, 2-16:1) in the Golgi membrane. PI 3-P phosphatase (1-16:1, 2-16:1), Golgi membrane (EC 3.1.3.-), encoded by RHTO_03093 or RHTO_06596. Included by getModelFromHomology
- ATP + 1-phosphatidyl-1D-myo-inositol (1-16:1, 2-16:1) → H+ + ADP + 1-phosphatidyl-1D-myo-inositol 4-phosphate (1-16:1, 2-16:1) in the Golgi membrane. phosphatidylinositol 4-kinase (1-16:1, 2-16:1), Golgi membrane (EC 2.7.1.67), encoded by (RHTO_04987 and RHTO_02780) or RHTO_03971. Included by getModelFromHomology
- H2O + 1-phosphatidyl-1D-myo-inositol 4-phosphate (1-16:1, 2-16:1) → phosphate + 1-phosphatidyl-1D-myo-inositol (1-16:1, 2-16:1) in the Golgi membrane. PI 4-P phosphatase (1-16:1, 2-16:1), Golgi membrane (EC 3.1.3.-), encoded by RHTO_03093 or RHTO_06596. Included by getModelFromHomology
- H2O + 1-phosphatidyl-1D-myo-inositol 3-phosphate (1-18:0, 2-16:1) → phosphate + 1-phosphatidyl-1D-myo-inositol (1-18:0, 2-16:1) in the Golgi membrane. PI 3-P phosphatase (1-18:0, 2-16:1), Golgi membrane (EC 3.1.3.-), encoded by RHTO_03093 or RHTO_06596. Included by getModelFromHomology
- ATP + 1-phosphatidyl-1D-myo-inositol (1-18:0, 2-16:1) → H+ + ADP + 1-phosphatidyl-1D-myo-inositol 4-phosphate (1-18:0, 2-16:1) in the Golgi membrane. phosphatidylinositol 4-kinase (1-18:0, 2-16:1), Golgi membrane (EC 2.7.1.67), encoded by (RHTO_04987 and RHTO_02780) or RHTO_03971. Included by getModelFromHomology
- H2O + 1-phosphatidyl-1D-myo-inositol 4-phosphate (1-18:0, 2-16:1) → phosphate + 1-phosphatidyl-1D-myo-inositol (1-18:0, 2-16:1) in the Golgi membrane. PI 4-P phosphatase (1-18:0, 2-16:1), Golgi membrane (EC 3.1.3.-), encoded by RHTO_03093 or RHTO_06596. Included by getModelFromHomology
- H2O + 1-phosphatidyl-1D-myo-inositol 3-phosphate (1-18:1, 2-16:1) → phosphate + 1-phosphatidyl-1D-myo-inositol (1-18:1, 2-16:1) in the Golgi membrane. PI 3-P phosphatase (1-18:1, 2-16:1), Golgi membrane (EC 3.1.3.-), encoded by RHTO_03093 or RHTO_06596. Included by getModelFromHomology
- ATP + 1-phosphatidyl-1D-myo-inositol (1-18:1, 2-16:1) → H+ + ADP + 1-phosphatidyl-1D-myo-inositol 4-phosphate (1-18:1, 2-16:1) in the Golgi membrane. phosphatidylinositol 4-kinase (1-18:1, 2-16:1), Golgi membrane (EC 2.7.1.67), encoded by (RHTO_04987 and RHTO_02780) or RHTO_03971. Included by getModelFromHomology
- H2O + 1-phosphatidyl-1D-myo-inositol 4-phosphate (1-18:1, 2-16:1) → phosphate + 1-phosphatidyl-1D-myo-inositol (1-18:1, 2-16:1) in the Golgi membrane. PI 4-P phosphatase (1-18:1, 2-16:1), Golgi membrane (EC 3.1.3.-), encoded by RHTO_03093 or RHTO_06596. Included by getModelFromHomology
- H2O + 1-phosphatidyl-1D-myo-inositol 3-phosphate (1-16:0, 2-18:1) → phosphate + 1-phosphatidyl-1D-myo-inositol (1-16:0, 2-18:1) in the Golgi membrane. PI 3-P phosphatase (1-16:0, 2-18:1), Golgi membrane (EC 3.1.3.-), encoded by RHTO_03093 or RHTO_06596. Included by getModelFromHomology
- ATP + 1-phosphatidyl-1D-myo-inositol (1-16:0, 2-18:1) → H+ + ADP + 1-phosphatidyl-1D-myo-inositol 4-phosphate (1-16:0, 2-18:1) in the Golgi membrane. phosphatidylinositol 4-kinase (1-16:0, 2-18:1), Golgi membrane (EC 2.7.1.67), encoded by (RHTO_04987 and RHTO_02780) or RHTO_03971. Included by getModelFromHomology
- H2O + 1-phosphatidyl-1D-myo-inositol 4-phosphate (1-16:0, 2-18:1) → phosphate + 1-phosphatidyl-1D-myo-inositol (1-16:0, 2-18:1) in the Golgi membrane. PI 4-P phosphatase (1-16:0, 2-18:1), Golgi membrane (EC 3.1.3.-), encoded by RHTO_03093 or RHTO_06596. Included by getModelFromHomology
- H2O + 1-phosphatidyl-1D-myo-inositol 3-phosphate (1-16:1, 2-18:1) → phosphate + 1-phosphatidyl-1D-myo-inositol (1-16:1, 2-18:1) in the Golgi membrane. PI 3-P phosphatase (1-16:1, 2-18:1), Golgi membrane (EC 3.1.3.-), encoded by RHTO_03093 or RHTO_06596. Included by getModelFromHomology
- ATP + 1-phosphatidyl-1D-myo-inositol (1-16:1, 2-18:1) → H+ + ADP + 1-phosphatidyl-1D-myo-inositol 4-phosphate (1-16:1, 2-18:1) in the Golgi membrane. phosphatidylinositol 4-kinase (1-16:1, 2-18:1), Golgi membrane (EC 2.7.1.67), encoded by (RHTO_04987 and RHTO_02780) or RHTO_03971. Included by getModelFromHomology
- H2O + 1-phosphatidyl-1D-myo-inositol 4-phosphate (1-16:1, 2-18:1) → phosphate + 1-phosphatidyl-1D-myo-inositol (1-16:1, 2-18:1) in the Golgi membrane. PI 4-P phosphatase (1-16:1, 2-18:1), Golgi membrane (EC 3.1.3.-), encoded by RHTO_03093 or RHTO_06596. Included by getModelFromHomology